Pathway diagram of C4 SCFA producing pathways
A Kidney-Microbiome Short- and Medium-Chain Fatty Acid Loop Mediated by OAT1: Implications for the Remote Sensing and Signaling Theory. Vladimir S. Ermakov, et al. Int J Mol Sci. 2026 Jun;27(11). PMC13256653, F3

Pathway diagram of C4 SCFA producing pathways. Red-highlighted enzymatic steps indicate a significant enrichment (adj. p-value < 0.05) in the Oat1 KO microbiomes. The enzyme 3-hydroxybutyrate dehydrogenase [EC: 1.1.1.30] catalyzing 3-hydroxybutyrate interconversion from acetoacetate is significantly elevated in the Oat1 KO microbiomes. Pink-highlighted pathways indicate elevated in the knockout (Log2FC > 0), but did not meet the significance threshold. Butyrate production does not appear significantly elevated in the Oat1 KO microbiomes, which is consistent with the decrease in butyrate-producing bacteria (e.g., Firmicutes phyla) in the Oat1 KO microbiomes (Figure 1A)
